ModelSEED biochemistry: EC 2.1.1 (part 6 of 8)

920 reactions.

unnamed reaction (rxn48459): S-Adenosyl-L-methionine + 6-O-Methylnorlaudanosoline <=> S-Adenosyl-homocysteine + H+ + (S)-Nororientaline. EC 2.1.1.121; MetaCyc 2.1.1.121-RXN
R04691 (rxn03207): S-Adenosyl-L-methionine + Stylopine <=> S-Adenosyl-homocysteine + (S)-cis-N-methylstylopine. EC 2.1.1.122; KEGG R04691; MetaCyc RXN-8179
S-Adenosyl-L-methionine:(S)-7,8,13,14-tetrahydroprotoberberine cis-N-methyltransferase (rxn03229): S-Adenosyl-L-methionine + (S)-Tetrahydroprotoberberine <=> S-Adenosyl-homocysteine + H+ + cis-N-Methyl-(S)-7,8,13,14-tetrahydroprotoberberine. EC 2.1.1.122; KEGG R04716; MetaCyc 2.1.1.122-RXN; also called (S)-tetrahydroprotoberberine N-methyltransferase; S-Adenosyl-L-methionine:(S)-7,8,13,14-tetrahydroprotoberberine; cis-N-methyltransferase; tetrahydroprotoberberine cis-N-methyltransferase
S-adenosyl-L-methionine:(S)-canadine N-methyltransferase (rxn13993): S-Adenosyl-L-methionine + (S)-Canadine <=> S-Adenosyl-homocysteine + (S)-N-Methylcanadine. EC 2.1.1.122; KEGG R08789; MetaCyc RXN-13806; Rhea 12805, 12806, 12807, 12808; also called (S)-canadine N-methyltransferase
S-Adenosyl-L-methionine:[cytochrome c]-methionine S-methyltransferase (rxn06769): S-Adenosyl-L-methionine + [Cytochrome c] methionine <=> S-Adenosyl-homocysteine + [Cytochrome c] S-methylmethionine. EC 2.1.1.123, 2.1.1.124; KEGG R04717; also called S-Adenosyl-L-methionine:[cytochrome c]-methionine
S-adenosyl-L-methionine:[cytochrome c]-methionine S-methyltransferase (rxn17406): S-Adenosyl-L-methionine + Cytochrome-c-L-methionine <=> S-Adenosyl-homocysteine + Cytochrome-c-S-methyl-methionine. EC 2.1.1.123; MetaCyc 2.1.1.123-RXN; also called [cytochrome-c]-methionine S-methyltransferase
S-adenosyl-L-methionine:[cytochrome c]-arginine N(omega)-methyltransferase (rxn07215): S-Adenosyl-L-methionine + [Cytochrome c]-arginine <=> S-Adenosyl-homocysteine + H+ + [Cytochrome c]-N(omega)-methylarginine. EC 2.1.1.124; KEGG R07239; also called N(omega)-methyltransferase; S-adenosyl-L-methionine:[cytochrome c]-arginine
S-adenosyl-L-methionine:[cytochrome c]-arginine Nomega-methyltransferase (rxn17407): S-Adenosyl-L-methionine + Cytochrome-c-arginines <=> S-Adenosyl-homocysteine + H+ + Cytochrome-c-N-O-methyl-arginines. EC 2.1.1.124; MetaCyc 2.1.1.124-RXN; also called S-adenosyl-L-methionine:[cytochrome c]-arginine omega-N-methyltransferase; [cytochrome c]-arginine N-methyltransferase
S-Adenosyl-L-methionine:histone-arginine Nw-methyltransferase (rxn06770): S-Adenosyl-L-methionine + Histone-arginine <=> S-Adenosyl-homocysteine + H+ + Histone-N(omega)-methylarginine. EC 2.1.1.125; KEGG R04718
protein methylase I (rxn17408): S-Adenosyl-L-methionine + Histone-L-arginines <=> S-Adenosyl-homocysteine + H+ + Histone-N-o-methyl-arginines. EC 2.1.1.125; MetaCyc 2.1.1.125-RXN; also called S-adenosyl-L-methionine:histone-arginine Nomega-methyltransferase; S-adenosyl-L-methionine:histone-arginine omega-N-methyltransferase; histone protein methylase I; histone-arginine N-methyltransferase
S-Adenosyl-L-methionine:[myelin-basic-protein]-arginine Nw-methyltransferase (rxn06771): S-Adenosyl-L-methionine + [Myelin basic protein]-arginine <=> S-Adenosyl-homocysteine + H+ + [Myelin basic protein]-N(omega)-methylarginine. EC 2.1.1.126; KEGG R04719; also called Nw-methyltransferase; S-Adenosyl-L-methionine:[myelin-basic-protein]-arginine
myelin basic protein methylase I (rxn17409): S-Adenosyl-L-methionine + Myelin-L-arginines <=> S-Adenosyl-homocysteine + H+ + Myelin-N-o-methyl-arginines. EC 2.1.1.126, 2.1.1.321; MetaCyc 2.1.1.126-RXN; also called S-adenosyl-L-methionine:[myelin-basic-protein]-arginine Nomega-methyltransferase; S-adenosyl-L-methionine:[myelin-basic-protein]-arginine omega-N-methyltransferase; [myelin basic protein]-arginine N-methyltransferase; protein methylase I
S-Adenosyl-L-methionine:[3-phospho-D-glycerate-carboxy-lyase (dimerizing)]-lysine N6-methyltransferase (rxn06871): S-Adenosyl-L-methionine + [Ribulose-1,5-bisphosphate-carboxylase]-lysine <=> S-Adenosyl-homocysteine + H+ + [Ribulose-1,5-bisphosphate-carboxylase]-N6-methyl-L-lysine. EC 2.1.1.127; KEGG R05179; also called (dimerizing)]-lysine N6-methyltransferase; S-Adenosyl-L-methionine:[3-phospho-D-glycerate-carboxy-lyase
[ribulose-bisphosphate carboxylase]-lysine N-methyltransferase (rxn17410): S-Adenosyl-L-methionine + RubosCO-lysine <=> S-Adenosyl-homocysteine + RubisCO-N6-methyl-L-lysine. EC 2.1.1.127; MetaCyc 2.1.1.127-RXN; also called S-adenosyl-L-methionine:[3-phospho-D-glycerate-carboxy-lyase (dimerizing)]-lysine 6-N-methyltransferase; S-adenosyl-L-methionine:[3-phospho-D-glycerate-carboxy-lyase (dimerizing)]-lysine N6-methyltransferase; ribulose-1,5-bisphosphate carboxylase/oxygenase large subunit epsilonN-methyltransferase; ribulose-bisphosphate-carboxylase/oxygenase N-methyltransferase; not balanced as written (CPDFORMERROR)
2.1.1.127-RXN.d (rxn27500): S-Adenosyl-L-methionine + RubosCO-lysine <=> S-Adenosyl-homocysteine + RubisCO-N6-methyl-L-lysine. EC 2.1.1.127; MetaCyc 2.1.1.127-RXN; also called S-adenosyl-L-methionine:[3-phospho-D-glycerate-carboxy-lyase (dimerizing)]-lysine 6-N-methyltransferase; S-adenosyl-L-methionine:[3-phospho-D-glycerate-carboxy-lyase (dimerizing)]-lysine N6-methyltransferase; [ribulose-bisphosphate carboxylase]-lysine N-methyltransferase; ribulose-1,5-bisphosphate carboxylase/oxygenase large subunit epsilonN-methyltransferase; not balanced as written (CPDFORMERROR); obsolete duplicate of rxn17410
unnamed reaction (rxn41402): 3 S-Adenosyl-L-methionine + BCCP-monomers <=> 3 S-Adenosyl-homocysteine + 3 H+ + Rubisco-trimethylated-lysine. EC 2.1.1.127, 2.1.1.259; MetaCyc 2.1.1.127-RXN, RXN-13588, RXN-20616, RXN-20617, RXN-20618, RXN-20619
S-Adenosyl-L-methionine:(RS)-norcoclaurine 6-O-methyltransferase (rxn03228): S-Adenosyl-L-methionine + Norlaudanosoline <=> S-Adenosyl-homocysteine + H+ + 6-O-Methylnorlaudanosoline. EC 2.1.1.128; KEGG R04715
S-Adenosyl-L-methionine:(RS)-norcoclaurine 6-O-methyltransferase (rxn03472): S-Adenosyl-L-methionine + (S)-Norcoclaurine <=> S-Adenosyl-homocysteine + H+ + (S)-Coclaurine. EC 2.1.1.128; KEGG R05123; Rhea 31907, 31908, 31909, 31910; also called (R,S)-norcoclaurine 6-O-methyltransferase
S-Adenosyl-L-methionine:(RS)-norcoclaurine 6-O-methyltransferase (rxn03500): S-Adenosyl-L-methionine + Norcoclaurine <=> S-Adenosyl-homocysteine + H+ + Coclaurine. EC 2.1.1.128; KEGG R05162; MetaCyc 2.1.1.128-RXN; Rhea 19941, 19942, 19943, 19944; also called (RS)-norcoclaurine 6-O-methyltransferase
S-Adenosyl-L-methionine:(RS)-norcoclaurine 6-O-methyltransferase (rxn03529): S-Adenosyl-L-methionine + (S)-Norlaudanosoline <=> S-Adenosyl-homocysteine + H+ + (S)-6-O-Methylnorlaudanosoline. EC 2.1.1.128; KEGG R05214, R08793; also called S-Adenosyl-L-methionine:(S)-norlaudanosoline6-O-methyltransferase
S-Adenosyl-L-methionine:(RS)-norcoclaurine 6-O-methyltransferase (rxn15524): S-Adenosyl-L-methionine + (R)-Norcoclaurine <=> S-Adenosyl-homocysteine + H+ + Machiline. EC 2.1.1.128; KEGG R05162; MetaCyc RXN-5141; also called (RS)-norcoclaurine 6-O-methyltransferase
(R,S)-norcoclaurine 6-O-methyltransferase (rxn32609): S-Adenosyl-L-methionine + (S)-Norcoclaurine <=> S-Adenosyl-homocysteine + H+ + (S)-Coclaurine. EC 2.1.1.128; KEGG R05123; Rhea 31907, 31908, 31909, 31910; also called S-Adenosyl-L-methionine:(RS)-norcoclaurine 6-O-methyltransferase; obsolete duplicate of rxn03472
S-adenosyl-L-methionine:1D-myo-inositol 4-methyltransferase (rxn00886): S-Adenosyl-L-methionine + L-Inositol <=> S-Adenosyl-homocysteine + H+ + 4-O-Methyl-myo-inositol. EC 2.1.1.129; KEGG R01190; MetaCyc 2.1.1.129-RXN; Rhea 23248, 23249, 23250, 23251; also called S-Adenosyl-L-methionine:myo-inositol 4-O-methyltransferase; S-adenosyl-L-methionine:myo-inositol 4-O-methyltransferase; inositol 4-methyltransferase; myo-inositol 4-O-methyltransferase
myo-Inositol 6-O-methyltransferase (rxn00887): S-Adenosyl-L-methionine + L-Inositol <=> S-Adenosyl-homocysteine + H+ + 6-O-Methyl-myo-inositol. EC 2.1.1.129
S-adenosyl-L-methionine:1D-myo-inositol 4-methyltransferase (rxn40954): S-Adenosyl-homocysteine + H+ => S-Adenosyl-L-methionine + L-Inositol. EC 2.1.1.129, 2.1.1.40; MetaCyc 2.1.1.129-RXN, MYO-INOSITOL-3-O-METHYLTRANSFERASE-RXN, RXN-12209; not balanced as written (MI:C:-7/H:-14/O:-6)
S-adenosyl-L-methionine:precorrin-4 C20-methyltransferase (rxn02775): S-Adenosyl-L-methionine + Precorrin 2 <=> S-Adenosyl-homocysteine + H+ + Precorrin 3A. EC 2.1.1.130; KEGG R03948; MetaCyc 2.1.1.130-RXN; BiGG PC20M; Rhea 16841, 16842, 16843, 16844; also called S-adenosyl-L-methionine--precorrin-2 methyltransferase; precorrin-2 C20-methyltransferase
S-adenosyl-L-methionine:precorrin-3B C17-methyltransferase (rxn03513): S-Adenosyl-L-methionine + Precorrin 3B <=> S-Adenosyl-homocysteine + 2 H+ + Precorrin 4. EC 2.1.1.131; KEGG R05180; MetaCyc 2.1.1.131-RXN; BiGG PC17M; Rhea 12761, 12762, 12763, 12764; also called CobJ; precorrin-3 methyltransferase; precorrin-3B C17-methyltransferase
R05809 (rxn04047): S-Adenosyl-homocysteine + H+ + Cobalt-precorrin 4 => S-Adenosyl-L-methionine + Cobalt-precorrin 3. EC 2.1.1.131; KEGG R05809; MetaCyc RXN-8761; BiGG COPREC3MT, CPC3MT; Rhea 26273, 26274, 26275, 26276; also called cobalt-precorrin-3 (C17)-methyltransferase; precorrin-3B C17-methyltransferase
S-Adenosyl-L-methionine:1-precorrin-6Y C5,15-methyltransferase (C-12-decarboxylating) (rxn03491): 2 S-Adenosyl-L-methionine + Precorrin 6B <=> CO2 + 2 S-Adenosyl-homocysteine + 2 H+ + Precorrin 8. EC 2.1.1.132; KEGG R05149; MetaCyc 2.1.1.132-RXN; BiGG PC6YM; also called (C-12-decarboxylating); S-Adenosyl-L-methionine:1-precorrin-6Y C5,15-methyltransferase; precorrin-6 methyltransferase; precorrin-6Y C5,15-methyltransferase (decarboxylating)
R05813 (rxn04051): 2 S-Adenosyl-L-methionine + Cobalt-precorrin 6B <=> CO2 + 2 S-Adenosyl-homocysteine + H+ + Cobalt-precorrin 8. EC 2.1.1.132; KEGG R05813; BiGG CPC6MT, PC6YM2; also called precorrin-6Y C5,15-methyltransferase (decarboxylating)
S-adenosyl-L-methionine:precorrin-4 C11 methyltransferase (rxn03514): S-Adenosyl-L-methionine + Precorrin 4 <=> S-Adenosyl-homocysteine + H+ + Precorrin 5. EC 2.1.1.133; KEGG R05181; MetaCyc 2.1.1.133-RXN; BiGG PC11M; Rhea 22012, 22013, 22014, 22015; also called CobM; precorrin-3 methylase; precorrin-4 C11-methyltransferase
cobalt-precorrin-4 methyltransferase (rxn04048): S-Adenosyl-L-methionine + H+ + Cobalt-precorrin 4 <=> S-Adenosyl-homocysteine + Cobalt-precorrin 5. EC 2.1.1.133; KEGG R05810; MetaCyc RXN-8762; BiGG COPREC4MT, CPC4MT; also called cobalt precorrin-4 (C11)-methyltransferase; precorrin-4 C11-methyltransferase
precorrin-4 C11-methyltransferase (rxn30072): S-Adenosyl-L-methionine + H+ + Cobalt-precorrin 4 <=> S-Adenosyl-homocysteine + Cobalt-precorrin 5. EC 2.1.1.133; KEGG R05810; MetaCyc RXN-8762; BiGG COPREC4MT, CPC4MT; also called cobalt precorrin-4 (C11)-methyltransferase; cobalt-precorrin-4 methyltransferase; obsolete duplicate of rxn04048
S-adenosyl-L-methionine:trichlorophenol O-methyltransferase (rxn04008): S-Adenosyl-L-methionine + 2,4,6-Trichlorophenol <=> S-Adenosyl-homocysteine + 2,4.6-Trichloroanisole. EC 2.1.1.136; KEGG R05754; MetaCyc 2.1.1.136-RXN; Rhea 18909, 18910, 18911, 18912; also called chlorophenol O-methyltransferase; halogenated phenol O-methyltransferase, trichlorophenol O-methyltransferase
S-adenosyl-L-methionine:arsenite As-methyltransferase (rxn04009): S-Adenosyl-L-methionine + Arsenite <=> S-Adenosyl-homocysteine + H+ + Methylarsonate. EC 2.1.1.137; KEGG R05755; MetaCyc 2.1.1.137-RXN; Rhea 15293, 15294, 15295, 15296; also called S-adenosyl-L-methionine:arsenic(III) methyltransferase; S-adenosyl-L-methionine:methylarsonite As-methyltransferase; arsenite methyltransferase; methylarsonite methyltransferase
S-adenosyl-L-methionine:methylarsonite As-methyltransferase (rxn06966): S-Adenosyl-L-methionine + Methylarsonite <=> S-Adenosyl-homocysteine + 2 H+ + Cacodylate. EC 2.1.1.137; KEGG R05756; MetaCyc 2.1.1.138-RXN; Rhea 11684, 11685, 11686, 11687; also called S-adenosyl-L-methionine:arsenic(III) methyltransferase; S-adenosyl-L-methionine:arsenite As-methyltransferase; arsenite methyltransferase; methylarsonite methyltransferase
methylarsonite methyltransferase (rxn17412): S-Adenosyl-L-methionine + Arsenite <=> S-Adenosyl-homocysteine + H+ + Methylarsonate. EC 2.1.1.137; KEGG R05755; MetaCyc 2.1.1.137-RXN; Rhea 15293, 15294, 15295, 15296; also called S-adenosyl-L-methionine:arsenic(III) methyltransferase; S-adenosyl-L-methionine:arsenite As-methyltransferase; S-adenosyl-L-methionine:methylarsonite As-methyltransferase; arsenite methyltransferase; obsolete duplicate of rxn04009
S-adenosyl-L-methionine:3'-demethylstaurosporine O-methyltransferase (rxn04010): S-Adenosyl-L-methionine + 3'-Demethylstaurosporine <=> S-Adenosyl-homocysteine + H+ + Staurosporine. EC 2.1.1.139; KEGG R05757; MetaCyc 2.1.1.139-RXN; Rhea 11696, 11697, 11698, 11699; also called 3'-demethoxy-3'-hydroxystaurosporine O-methyltransferase; 3'-demethylstaurosporine O-methyltransferase; staurosporine synthase
(S)-coclaurine-N-methyltransferase (rxn17413): S-Adenosyl-L-methionine + Coclaurine <=> S-Adenosyl-homocysteine + H+ + (S)-N-Methylcoclaurine. EC 2.1.1.140; MetaCyc 2.1.1.140-RXN; also called S-adenosyl-L-methionine:(S)-coclaurine-N-methyltransferase
S-adenosyl-L-methionine:jasmonate O-methyltransferase (rxn04012): S-Adenosyl-L-methionine + Jasmonate <=> S-Adenosyl-homocysteine + Methyl jasmonate. EC 2.1.1.141; KEGG R05759; MetaCyc RXN-10768, RXN1F-28; Rhea 13349, 13350, 13351, 13352; also called jasmonate O-methyltransferase; jasmonic acid carboxyl methyltransferase
RXN-10768.c (rxn21108): S-Adenosyl-L-methionine + Jasmonic-Acids <=> S-Adenosyl-homocysteine + Methyl-Jasmonates. EC 2.1.1.141; MetaCyc RXN-10768
S-adenosyl-L-methionine:cycloartenol 24-C-methyltransferase (rxn04013): S-Adenosyl-L-methionine + Cycloartenol <=> S-Adenosyl-homocysteine + H+ + (24R)-24-Methylcycloarta-25-en-3-beta-ol. EC 2.1.1.142; KEGG R05760; MetaCyc 2.1.1.142-RXN; also called cycloartenol 24-C-methyltransferase; sterol C-methyltransferase
S-adenosyl-L-methionine:24-methylenelophenol C-methyltransferase (rxn04028): S-Adenosyl-L-methionine + 24-Methylene lophenol <=> S-Adenosyl-homocysteine + H+ + 24-Ethylidene lophenol. EC 2.1.1.143; KEGG R05776; MetaCyc 2.1.1.143-RXN; Rhea 21044, 21045, 21046, 21047; also called 24-methylenelophenol C-24(1)-methyltransferase; 24-methylenelophenol C-241-methyltransferase; 24-methylenesterol C-methyltransferase; SMT2
24-methylenesterol C-methyltransferase (rxn17414): S-Adenosyl-L-methionine + 24-Methylene lophenol <=> S-Adenosyl-homocysteine + H+ + 24-Ethylidene lophenol. EC 2.1.1.143; KEGG R05776; MetaCyc 2.1.1.143-RXN; Rhea 21044, 21045, 21046, 21047; also called 24-methylenelophenol C-24(1)-methyltransferase; 24-methylenelophenol C-241-methyltransferase; S-adenosyl-L-methionine:24-methylenelophenol C-methyltransferase; SMT2; obsolete duplicate of rxn04028, rxn27502
24-methylenesterol C-methyltransferase (rxn27502): S-Adenosyl-L-methionine + 24-Methylene lophenol <=> S-Adenosyl-homocysteine + H+ + 24-Ethylidene lophenol. EC 2.1.1.143; KEGG R05776; MetaCyc 2.1.1.143-RXN; Rhea 21044, 21045, 21046, 21047; also called 24-methylenelophenol C-24(1)-methyltransferase; 24-methylenelophenol C-241-methyltransferase; S-adenosyl-L-methionine:24-methylenelophenol C-methyltransferase; SMT2; obsolete duplicate of rxn04028, rxn17414
S-adenosyl-L-methionine:(E)-prop-1-ene-1,2,3-tricarboxylate 2'-O-methyltransferase (rxn04016): S-Adenosyl-L-methionine + trans-Aconitate <=> S-Adenosyl-homocysteine + (E)-3-(Methoxycarbonyl)pent-2-enedioate. EC 2.1.1.144; KEGG R05763; MetaCyc RXN0-2441; BiGG ACONMT; Rhea 14969, 14970, 14971, 14972; also called 2'-O-methyltransferase; S-adenosyl-L-methionine:(E)-prop-1-ene-1,2,3-tricarboxylate; Trans-aconitate methyltransferase; trans-aconitate 2-methyltransferase
S-adenosyl-L-methionine:(E)-prop-1-ene-1,2,3-tricarboxylate 3'-O-methyltransferase (rxn04017): S-Adenosyl-L-methionine + trans-Aconitate <=> S-Adenosyl-homocysteine + (E)-2-(Methoxycarbonylmethyl)butenedioate. EC 2.1.1.145; KEGG R05764; MetaCyc 2.1.1.145-RXN; Rhea 22200, 22201, 22202, 22203; also called 3'-O-methyltransferase; S-adenosyl-L-methionine:(E)-prop-1-ene-1,2,3-tricarboxylate; trans-aconitate 3-methyltransferase
S-adenosyl-L-methionine:isoeugenol O-methyltransferase (rxn05007): S-Adenosyl-L-methionine + Isoeugenol <=> S-Adenosyl-homocysteine + H+ + Isomethyleugenol. EC 2.1.1.146, 2.1.1.279; KEGG R07240; MetaCyc 2.1.1.146-RXN; Rhea 17081, 17082, 17083, 17084; also called (iso)eugenol O-methyltransferase
RXN-6741.c (rxn24200): S-Adenosyl-L-methionine + Eugenol <=> S-Adenosyl-homocysteine + H+ + O-Methyleugenol. EC 2.1.1.146; KEGG R10250; MetaCyc RXN-6741; also called S-adenosyl-L-methionine:eugenol O-methyltransferase
RXN-6742.c (rxn24201): S-Adenosyl-L-methionine + Chavicol <=> S-Adenosyl-homocysteine + H+ + Estragole. EC 2.1.1.146; KEGG R10251; MetaCyc RXN-6742; also called S-adenosyl-L-methionine:chavicol O-methyltransferase
S-adenosyl-L-methionine:protoberberine 13-C-methyltransferase (rxn05008): 2 NADPH + S-Adenosyl-L-methionine + Palmatine <=> 2 NADP + S-Adenosyl-homocysteine + Corydaline. EC 2.1.1.147; KEGG R07241; MetaCyc 2.1.1.147-RXN; Rhea 14773, 14774, 14775, 14776; also called corydaline synthase
5,10-methylenetetrahydrofolate,NADPH:dUMP C-methyltransferase (rxn04464): 5-10-Methylenetetrahydrofolate + dUMP + FADH2 => FAD + Tetrahydrofolate + dTMP. EC 2.1.1.148; KEGG R06613; MetaCyc RXN-8850; also called 5,10-methylenetetrahydrofolate,FADH2:dUMP C-methyltransferase; Thy1; ThyX; thymidylate synthase (FAD)
RXN-8850.d (rxn37797): NADPH + H+ + 5-10-Methylenetetrahydrofolate + dUMP => NADP + Tetrahydrofolate + dTMP. EC 2.1.1.148; KEGG R06613; Rhea 29043, 29044, 29045, 29046
unnamed reaction (rxn47037): NADPH + H+ + dUMP + METHYLENE-THF-GLU-N <=> NADP + dTMP + THF-GLU-N. EC 2.1.1.148; MetaCyc RXN-8850
S-adenosyl-L-methionine:myricetin O-methyltransferase (rxn04630): S-Adenosyl-L-methionine + Myricetin <=> S-Adenosyl-homocysteine + Laricitrin. EC 2.1.1.149, 2.1.1.267; KEGG R06815; MetaCyc RXN-8451; Rhea 25629, 25630, 25631, 25632; also called myricetin O-methyltransferase
S-adenosyl-L-methionine:myricetin O-methyltransferase (rxn04631): S-Adenosyl-L-methionine + Laricitrin <=> S-Adenosyl-homocysteine + H+ + Syringetin. EC 2.1.1.149; KEGG R06816; MetaCyc RXN-8452; Rhea 25633, 25634, 25635, 25636; also called laricitrin O-methyltransferase
S-adenosyl-L-methionine:myricetin O-methyltransferase (rxn17415): 2 S-Adenosyl-L-methionine + Myricetin <=> 2 S-Adenosyl-homocysteine + H+ + Syringetin. EC 2.1.1.149; MetaCyc 2.1.1.149-RXN; also called myricetin O-methyltransferase
S-adenosyl-L-methionine:hydroxyisoflavone 7-O-methyltransferase (rxn04609): S-Adenosyl-L-methionine + Genistein <=> S-Adenosyl-homocysteine + Prunetin. EC 2.1.1.150; KEGG R06794; MetaCyc RXN-3642
S-adenosyl-L-methionine:hydroxyisoflavone 7-O-methyltransferase (rxn05102): S-Adenosyl-L-methionine + 7-Hydroxyisoflavone <=> S-Adenosyl-homocysteine + 7-Methoxyisoflavone. EC 2.1.1.150; KEGG R07375
S-adenosyl-L-methionine:hydroxyisoflavone 7-O-methyltransferase (rxn07538): S-Adenosyl-L-methionine + Daidzein <=> S-Adenosyl-homocysteine + Isoformononetin. EC 2.1.1.150; KEGG R07724; MetaCyc RXN-3481
S-adenosyl-L-methionine:hydroxyisoflavone 7-O-methyltransferase (rxn24139): S-Adenosyl-L-methionine + 7-hydroxyisoflavones <=> S-Adenosyl-homocysteine + H+ + 7-methoxyisoflavones. EC 2.1.1.150; MetaCyc RXN-6241; also called isoflavone 7-O-methyltransferase
Cobalt-precorrin-2 C(20)-methyltransferase (rxn04046): S-Adenosyl-L-methionine + H+ + Cobalt-precorrin 2 <=> S-Adenosyl-homocysteine + Cobalt-precorrin 3. EC 2.1.1.151; MetaCyc RXN-8760; BiGG COPREC2MT, CPC2MT; also called precorrin-2 C20-methyltransferase; not balanced as written (CI:-2)
S-adenosyl-L-methionine:cobalt-factor-II C20-methyltransferase (rxn14270): S-Adenosyl-L-methionine + Cobalt-precorrin 2 <=> S-Adenosyl-homocysteine + H+ + Cobalt-factor III. EC 2.1.1.151; KEGG R05808; MetaCyc 2.1.1.151-RXN; also called CbiL; cobalt-factor II C20-methyltransferase
R05219 (rxn03534): H2O + S-Adenosyl-L-methionine + Precorrin 5 <=> S-Adenosyl-homocysteine + Acetate + 2 H+ + Precorrin 6A. EC 2.1.1.152; KEGG R05219; MetaCyc R322-RXN; BiGG PRE5; Rhea 18261, 18262, 18263, 18264; also called CobF; Precorrin 5 <=> Precorrin 6X; S-adenosyl-L-methionine:precorrin-5 C1-methyltransferase (deacetylating); precorrin-6A synthase (deacetylating)
S-adenosyl-L-methionine:vitexin-2''-O-beta-L-rhamnoside 7-O-methyltransferase (rxn04639): S-Adenosyl-L-methionine + Vitexin 2''-rhamnoside <=> S-Adenosyl-homocysteine + Isoswertisin 2''-rhamnoside. EC 2.1.1.153; KEGG R06824; MetaCyc RXN-4981; Rhea 11432, 11433, 11434, 11435; also called 7-O-methyltransferase; S-adenosyl-L-methionine:vitexin-2''-O-beta-L-rhamnoside; vitexin 2''-O-rhamnoside 7-O-methyltransferase
unnamed reaction (rxn45566): S-Adenosyl-homocysteine => S-Adenosyl-L-methionine + Vitexin 2''-rhamnoside. EC 2.1.1.153; MetaCyc RXN-4981; not balanced as written (MI:C:-28/H:-31/O:-14|CI:1)
S-adenosyl-L-methionine:isoliquiritigenin 2'-O-methyltransferase (rxn05009): S-Adenosyl-L-methionine + Isoliquiritigenin <=> S-Adenosyl-homocysteine + H+ + 2'-O-Methylisoliquiritigenin. EC 2.1.1.154; KEGG R07242; MetaCyc RXN-3501; Rhea 21608, 21609, 21610, 21611; also called CHMT; chalcone OMT; isoliquiritigenin 2'-O-methyltransferase
S-adenosyl-L-methionine:kaempferol 4'-O-methyltransferase (rxn04622): S-Adenosyl-L-methionine + Luteolin <=> S-Adenosyl-homocysteine + H+ + Kaempferide. EC 2.1.1.155; KEGG R06807; MetaCyc 2.1.1.155-RXN; also called F 4'-OMT; S-adenosyl-L-methionine:flavonoid 4'-O-methyltransferase; kaempferol 4'-O-methyltransferase
S-adenosyl-L-methionine:kaempferol 4'-O-methyltransferase (rxn39774): S-Adenosyl-L-methionine + Kaempferol <=> S-Adenosyl-homocysteine + H+ + Kaempferide. EC 2.1.1.155; KEGG R06807; MetaCyc 2.1.1.155-RXN; Rhea 15105, 15106, 15107, 15108
S-Adenosyl-L-methionine:glycine N-methyltransferase (rxn00270): S-Adenosyl-L-methionine + Glycine <=> S-Adenosyl-homocysteine + H+ + Sarcosine. EC 2.1.1.156, 2.1.1.162, 2.1.1.20; KEGG R00367; MetaCyc 2.1.1.20-RXN, GLYCINE-N-METHYLTRANSFERASE-RXN; Rhea 19937, 19938, 19939, 19940; also called GNMT; S-Adenosyl-L-methionine:glycine methyltransferase; S-adenosyl-L-methionine:glycine methyltransferase; glycine N-methyltransferase
glycine/sarcosine N-methyltransferase (rxn23648): 2 S-Adenosyl-L-methionine + Glycine <=> 2 S-Adenosyl-homocysteine + 2 H+ + Dimethylglycine. EC 2.1.1.156; KEGG R10060; MetaCyc RXN-13404; Rhea 32463, 32464, 32465, 32466; also called S-adenosyl-L-methionine:glycine N-methyltransferase [N,N-dimethylglycine-forming]
RXN-13405.c (rxn23649): 2 S-Adenosyl-L-methionine + Sarcosine <=> 2 S-Adenosyl-homocysteine + 2 H+ + BET. EC 2.1.1.157; KEGG R10061; MetaCyc RXN-13405; Rhea 32467, 32468, 32469, 32470; also called S-adenosyl-L-methionine:sarcosine N-methyltransferase [betaine-forming]
S-adenosyl-L-methionine:xanthosine N7-methyltransferase (rxn07707): S-Adenosyl-L-methionine + Xanthosine <=> S-Adenosyl-homocysteine + 7-Methylxanthosine. EC 2.1.1.158; KEGG R07917; MetaCyc RXN-7596; Rhea 15025, 15026, 15027, 15028; also called 7-methylxanthosine synthase; CaXMT1; CmXRS1; CtCS1
unnamed reaction (rxn42025): S-Adenosyl-homocysteine => S-Adenosyl-L-methionine + Xanthosine. EC 2.1.1.158; MetaCyc RXN-7596; not balanced as written (MI:C:-11/H:-15/N:-4/O:-6|CI:-1)
S-adenosyl-L-methionine:7-methylxanthine N3-methyltransferase (rxn07709): S-Adenosyl-L-methionine + 7-Methylxanthine <=> S-Adenosyl-homocysteine + H+ + Theobromine. EC 2.1.1.159, 2.1.1.160; KEGG R07919; MetaCyc RXN-7598; Rhea 24604, 24605, 24606, 24607; also called CTS1; CTS2; MXMT; S-adenosyl-L-methionine:7-methylxanthine 3-N-methyltransferase
S-adenosyl-L-methionine:3,7-dimethylxanthine N1-methyltransferase (rxn07710): S-Adenosyl-L-methionine + Theobromine <=> S-Adenosyl-homocysteine + H+ + Caffeine. EC 2.1.1.160; KEGG R07920; MetaCyc RXN-7599; Rhea 20944, 20945, 20946, 20947; also called 3N-methyltransferase; CCS1; DXMT; S-adenosyl-L-methionine:3,7-dimethylxanthine 1-N-methyltransferase
S-adenosyl-L-methionine:1,7-dimethylxanthine N3-methyltransferase (rxn07711): S-Adenosyl-L-methionine + Paraxanthine <=> S-Adenosyl-homocysteine + H+ + Caffeine. EC 2.1.1.160; KEGG R07921; MetaCyc RXN-7601; Rhea 10280, 10281, 10282, 10283; also called 3N-methyltransferase; CCS1; DXMT; S-adenosyl-L-methionine:3,7-dimethylxanthine 1-N-methyltransferase
glycine/sarcosine/dimethylglycine N-methyltransferase (rxn23650): 3 S-Adenosyl-L-methionine + Glycine <=> 3 S-Adenosyl-homocysteine + 3 H+ + BET. EC 2.1.1.162; KEGG R10062; MetaCyc RXN-13406; Rhea 32475, 32476, 32477, 32478; also called S-adenosyl-L-methionine:glycine N-methyltransferase [betaine-forming]
R06859 (rxn04674): S-Adenosyl-L-methionine + Demethylphylloquinone <=> S-Adenosyl-homocysteine + H+ + Vitamin K1. EC 2.1.1.163; KEGG R06859
S-adenosyl-L-methione:demethylmenaquinone methyltransferase (rxn06831): S-Adenosyl-L-methionine + 2dmmq7 <=> S-Adenosyl-homocysteine + H+ + mql7. EC 2.1.1.163; KEGG R04993; also called s-adenosylmethione:2-demethylmenaquinol methyltransferase
ADOMET-DMK-METHYLTRANSFER-RXN.c (rxn08130): S-Adenosyl-L-methionine + 2-Demethylmenaquinol 8 <=> S-Adenosyl-homocysteine + H+ + Menaquinol 8. EC 2.1.1.163; MetaCyc ADOMET-DMK-METHYLTRANSFER-RXN; BiGG AMMQLT8, AMMQT8; Rhea 30063, 30064, 30065, 30066; also called S-adenosylmethione:2-demthylmenaquinole methyltransferase (menaquinone 8); S-adenosylmethione:2-demthylmenaquinone methyltransferase (menaquinone 8)
S-adenosyl-L-methione:demethylmenaquinol methyltransferase (rxn16584): S-Adenosyl-L-methionine + Demethylmenaquinol <=> S-Adenosyl-homocysteine + H+ + Menaquinol. EC 2.1.1.163; KEGG R09736
2-demethylmenaquinone methyltransferase (rxn21179): S-Adenosyl-L-methionine + Demethylmenaquinones <=> S-Adenosyl-homocysteine + H+ + Menaquinones. EC 2.1.1.163; MetaCyc RXN-10881, RXN-11046; also called 2-heptaprenyl-1,4-naphthoquinone methyltransferase; S-adenosyl-L-methione-DMK methyltransferase; S-adenosyl-L-methione:2-demethylmenaquinone methyltransferase; S-adenosyl-L-methione:demethylmenaquinone methyltransferase
RXN-9191.c (rxn21180): S-Adenosyl-L-methionine + DMK-7 <=> S-Adenosyl-homocysteine + H+ + Menaquinone 7. EC 2.1.1.163; MetaCyc RXN-9191
RXN-11847.c (rxn22187): S-Adenosyl-L-methionine + DMKH2-7 <=> S-Adenosyl-homocysteine + H+ + MKH2-7. EC 2.1.1.163; MetaCyc RXN-11847, RXN-9191; Rhea 33255, 33256, 33257, 33258
RXN-9205.c (rxn25447): S-Adenosyl-L-methionine + DMKH2-9 <=> S-Adenosyl-homocysteine + H+ + MKH2-9. EC 2.1.1.163; MetaCyc RXN-9205; Rhea 44780, 44781, 44782, 44783
RXN-9205.p (rxn25448): S-Adenosyl-L-methionine + DMKH2-9 <=> S-Adenosyl-homocysteine + H+ + MKH2-9. EC 2.1.1.163; MetaCyc RXN-9205; Rhea 44780, 44781, 44782, 44783; obsolete duplicate of rxn25447
RXN-9220.c (rxn25456): S-Adenosyl-L-methionine + DMKH2-6 <=> S-Adenosyl-homocysteine + H+ + Menaquinol6. EC 2.1.1.163; MetaCyc RXN-9220; Rhea 44776, 44777, 44778, 44779
RXN-9361.c (rxn25518): S-Adenosyl-L-methionine + DMKH2-10 <=> S-Adenosyl-homocysteine + H+ + MKH2-10. EC 2.1.1.163; MetaCyc RXN-9361; Rhea 44784, 44785, 44786, 44787
RXN-9362.c (rxn25519): S-Adenosyl-L-methionine + DMKH2-11 <=> S-Adenosyl-homocysteine + H+ + MKH2-11. EC 2.1.1.163; MetaCyc RXN-9362; Rhea 44788, 44789, 44790, 44791
RXN-9363.c (rxn25520): S-Adenosyl-L-methionine + demethylmenaquinol-12 <=> S-Adenosyl-homocysteine + H+ + MKH2-12. EC 2.1.1.163; MetaCyc RXN-9363; Rhea 44792, 44793, 44794, 44795
RXN-9366.c (rxn25522): S-Adenosyl-L-methionine + DMKH2-13 <=> S-Adenosyl-homocysteine + H+ + MKH2-13. EC 2.1.1.163; MetaCyc RXN-9366; Rhea 44796, 44797, 44798, 44799
unnamed reaction (rxn40594): S-Adenosyl-L-methionine + DMKH2-4 <=> S-Adenosyl-homocysteine + H+ + MKH2-4. EC 2.1.1.163; MetaCyc RXN-19667
S-adenosyl-L-methione:demethylmenaquinone methyltransferase (rxn48572): S-Adenosyl-L-methionine + H+ + 2dmmq7 <=> S-Adenosyl-homocysteine + Menaquinone 8. EC 2.1.1.163; also called s-adenosylmethione:2-demethylmenaquinol methyltransferase; not balanced as written (MI:C:30/H:46|CI:-2)
S-adenosyl-L-methionine:demethylrebeccamycin-D-glucose O-methyltransferase (rxn16413): S-Adenosyl-L-methionine + 4'-O-Demethylrebeccamycin <=> S-Adenosyl-homocysteine + H+ + Rebeccamycin. EC 2.1.1.164; KEGG R09569; MetaCyc RXN-10847; Rhea 27353, 27354, 27355, 27356; also called RebM; demethylrebeccamycin-D-glucose O-methyltransferase
S-adenosylmethionine:iodide methyltransferase (rxn16364): S-Adenosyl-L-methionine + I- <=> S-Adenosyl-homocysteine + Methyl iodide. EC 2.1.1.165; KEGG R09523; MetaCyc RXN-11241; Rhea 27357, 27358, 27359, 27360; also called AtHOL1; AtHOL2; AtHOL3; HARMLESS TO OZONE LAYER protein
RXN-11267.c (rxn21591): S-Adenosyl-L-methionine + Cl- <=> S-Adenosyl-homocysteine + Methyl chloride. EC 2.1.1.165; MetaCyc RXN-11267; Rhea 27361, 27362, 27363, 27364
RXN-11268.c (rxn21592): S-Adenosyl-L-methionine + HBr <=> S-Adenosyl-homocysteine + Methyl bromide. EC 2.1.1.165; MetaCyc RXN-11268; Rhea 27365, 27366, 27367, 27368
23S rRNA (uridine2552-2'-O)-methyltransferase (rxn22185): S-Adenosyl-L-methionine + 23S-rRNA-uridine-2552 <=> S-Adenosyl-homocysteine + H+ + 23S-rRNA-2-O-methyluridine2552. EC 2.1.1.166; MetaCyc RXN-11845; also called FTSJ; RrmJ; S-adenosyl-L-methionine:23S rRNA (uridine2552-2'-O-)-methyltransferase; Um(2552) 23S ribosomal RNA methyltransferase
S-adenosyl-L-methionine:27S pre-rRNA (guanosine2922-2'-O-)-methyltransferase (rxn21968): S-Adenosyl-L-methionine + 27S-pre-rRNA-guanosine-2992 <=> S-Adenosyl-homocysteine + 27S-pre-rRNA-2-O-methylguanosine2922. EC 2.1.1.167; MetaCyc RXN-11581; also called 27S pre-rRNA (guanosine2922-2'-O)-methyltransferase; Spb1p (gene name); YCL054W (gene name); not balanced as written (CPDFORMERROR)
unnamed reaction (rxn42003): S-Adenosyl-L-methionine + 16S-rRNA-guanine-1207 <=> S-Adenosyl-homocysteine + H+ + tRNA containing 2'-O-methylguanosine. EC 2.1.1.167, 2.1.1.205; MetaCyc RXN-11581, RXN-11868; Rhea 42724, 42725, 42726, 42727
mitochondrial rRNA MTase 2 (rxn21967): S-Adenosyl-L-methionine + 21S-rRNA-uridine-2791 <=> S-Adenosyl-homocysteine + H+ + 21S-rRNA-2-O-methyluridine2791. EC 2.1.1.168; MetaCyc RXN-11580; also called 21S rRNA (uridine2791-2'-O)-methyltransferase; 21S rRNA methyltransferase; MRM2 (gene name); S-adenosyl-L-methionine:21S rRNA (uridine2791-2'-O-)-methyltransferase
S-adenosyl-L-methionine:tricin 4'-O-methyltransferase (rxn16522): S-Adenosyl-L-methionine + Tricin <=> S-Adenosyl-homocysteine + H+ + 3',4',5'-O-Trimethyltricetin. EC 2.1.1.169; KEGG R09678; MetaCyc RXN-11584; Rhea 27501, 27502, 27503, 27504; also called 3',5'-O-dimethyltricetin 4'-O-methyltransferase; FOMT; S-adenosyl-L-methionine:tricetin 3',4',5'-O-trimethyltransferase; TaCOMT1
S-adenosyl-L-methionine:tricetin 3',4',5'-O-trimethyltransferase (rxn16523): 3 S-Adenosyl-L-methionine + Tricetin <=> 3 S-Adenosyl-homocysteine + 3 H+ + 3',4',5'-O-Trimethyltricetin. EC 2.1.1.169; KEGG R09679; MetaCyc RXN-11585; Rhea 32351, 32352, 32353, 32354; also called FOMT; TaCOMT1; TaOMT1; TaOMT2
rsmG (gene name) (rxn21966): S-Adenosyl-L-methionine + 16S-rRNA-guanine-527 <=> S-Adenosyl-homocysteine + 16S-rRNA-N7-methylguanine527. EC 2.1.1.170; MetaCyc RXN-11578; also called 16S rRNA (guanine527-N7)-methyltransferase; 16S rRNA methyltransferase RsmG; GidB; S-adenosyl-L-methionine:16S rRNA (guanine527-N7)-methyltransferase
S-adenosyl-L-methionine:rRNA (guanine-N2-)-methyltransferase (rxn07214): S-Adenosyl-L-methionine + rRNA <=> S-Adenosyl-homocysteine + rRNA containing N2-methylguanine. EC 2.1.1.171, 2.1.1.172, 2.1.1.173, 2.1.1.174, 2.1.1.52; KEGG R07234; not balanced as written (MI:C:5/H:2/N:5/O:4/P:1/R:-1|CI:-3)
yhhF (gene name) (rxn26415): S-Adenosyl-L-methionine + 16S-rRNA-guanine-966 <=> S-Adenosyl-homocysteine + H+ + 16S-rRNA-N2-methylguanine966. EC 2.1.1.171; MetaCyc RXN0-6515; also called 16S rRNA (guanine966-N2)-methyltransferase; S-adenosyl-L-methionine:16S rRNA (guanine966-N2)-methyltransferase; m2G966 methyltransferase; rsmD (gene name)
16S rRNA (guanine1207-N2)-methyltransferase (rxn21965): S-Adenosyl-L-methionine + 16S-rRNA-guanine-1207 <=> S-Adenosyl-homocysteine + H+ + 16S-rRNA-N2-methylguanine1207. EC 2.1.1.172; MetaCyc RXN-11576; also called S-adenosyl-L-methionine:16S rRNA (guanine1207-N2)-methyltransferase; m2G1207 methyltransferase